# TALE/MEIS homeobox
Organism: Homo sapiens
Source: UniProt family, family

Members (7):
- MEIS1, MEIS2, MEIS3, MEIS3P1, MEIS3P2, PKNOX1, PKNOX2